Cellobiose
KEGG compound C00185
Also called: 1-beta-D-Glucopyranosyl-4-D-glucopyranose

Properties:
- Formula: C12H22O11
- Exact mass: 342.1162
- Mol weight: 342.30

Reactions:
- Cellobiose + H2O <=> 2 beta-D-Glucose (R00026, EC 3.2.1.21)
- Cellobiose + H2O <=> 2 D-Glucose (R00306, EC 3.2.1.21, 3.2.1.74)
- Cellobiose + Orthophosphate <=> D-Glucose 1-phosphate + D-Glucose (R00952, EC 2.4.1.20)
- ATP + Cellobiose <=> ADP + 6-Phospho-beta-D-glucosyl-(1,4)-D-glucose (R01441, EC 2.7.1.85)
- Cellobiose + Oxygen <=> Cellobiono-1,5-lactone + Hydrogen peroxide (R01442, EC 1.1.99.18)
- Cellobiose + Acceptor <=> Cellobiono-1,5-lactone + Reduced acceptor (R01443, EC 1.1.99.18)
- Cellotriose + H2O <=> Cellobiose + D-Glucose (R01444, EC 3.2.1.74)
- Cellobiose <=> 4-O-beta-D-Glucopyranosyl-D-mannose (R01445, EC 5.1.3.11)
- Cellobiose + Quinone <=> Cellobiono-1,5-lactone + Hydroquinone (R02365, EC 1.1.99.18)
- Cellulose + H2O <=> Cellulose + Cellobiose (R02886, EC 3.2.1.91)
- Cellodextrin + (n-2) H2O <=> (n-2) D-Glucose + Cellobiose (R02887, EC 3.2.1.21, 3.2.1.74)
- Protein N(pi)-phospho-L-histidine + Cellobiose <=> Protein histidine + 6-Phospho-beta-D-glucosyl-(1,4)-D-glucose (R11172, EC 2.7.1.205)
- Cellodextrin <=> Cellobiose (R11308, EC 3.2.1.4, 3.2.1.91)

Pathways:
- Starch and sucrose metabolism (map00500)
- Metabolic pathways (map01100)
- ABC transporters (map02010)
- Phosphotransferase system (PTS) (map02060)

Classification:
- Compounds with biological roles > Carbohydrates > Oligosaccharides > Disaccharides

Comment:
- Same as: G00289

Cross-references:
- CAS: 16462-44-5
- PubChem: 3485
- ChEBI: 17057
- PDB-CCD: CBI[PDBj] CBK[PDBj]
- J-GLOBAL: J6.676A
